Herrgård2008_MetabolicNetwork_Yeast (BioModels MODEL0072364382): Threonine and Lysine Metabolism
Organism: Saccharomyces cerevisiae
19 reactions.

- H2O + O-Phospho-4-hydroxy-L-threonine ⇌ 4-Hydroxy-L-threonine + Phosphate in the cytoplasm. 4-Hydroxy-L-threonine synthase (EC 4.2.3.1), no gene assigned. PMID 8082795.
- 2-Oxoadipate + L-Glutamate ⇌ L-2-Aminoadipate + 2-Oxoglutarate in the cytoplasm. 2-aminoadipate transaminase, no gene assigned. PMID 10714900.
- L-2-Aminoadipate + ATP + H+ + Nicotinamide adenine dinucleotide phosphate - reduced ⇌ L-2-Aminoadipate 6-semialdehyde + AMP + Nicotinamide adenine dinucleotide phosphate + Diphosphate in the cytoplasm. L-aminoadipate-semialdehyde dehydrogenase (NADPH) (EC 1.2.1.31), no gene assigned. PMID 3928261.
- L-2-Aminoadipate + ATP + H+ + Nicotinamide adenine dinucleotide - reduced ⇌ L-2-Aminoadipate 6-semialdehyde + AMP + Nicotinamide adenine dinucleotide + Diphosphate in the cytoplasm. L-aminoadipate-semialdehyde dehydrogenase (NADH) (EC 1.2.1.31), no gene assigned. PMID 3928261.
- L-2-Aminoadipate 6-semialdehyde + L-Glutamate + H+ + Nicotinamide adenine dinucleotide phosphate - reduced ⇌ H2O + Nicotinamide adenine dinucleotide phosphate + L-Saccharopine in the cytoplasm. saccharopine dehydrogenase (NADP, L-glutamate forming) (EC 1.5.1.10), no gene assigned. PMID 3123231.
- H2O + Nicotinamide adenine dinucleotide + L-Saccharopine ⇌ 2-Oxoglutarate + H+ + L-Lysine + Nicotinamide adenine dinucleotide - reduced in the cytoplasm. saccharopine dehydrogenase (NAD, L-lysine forming) (EC 1.5.1.7), no gene assigned. PMID 3928261.
- L-Allo-threonine + Nicotinamide adenine dinucleotide phosphate ⇌ L-2-Amino-3-oxobutanoate + H+ + Nicotinamide adenine dinucleotide phosphate - reduced in the cytoplasm. L-allo-threonine dehydrogenase, no gene assigned. PMID 12535615.
- L-2-Amino-3-oxobutanoate + H+ ⇌ Aminoacetone + CO2 in the cytoplasm. L-2-amino-3-oxobutanoate decarboxylation (spontaneous), no gene assigned.
- L-2-Amino-3-oxobutanoate + Coenzyme A ⇌ Acetyl-CoA + Glycine in the cytoplasm. glycine C-acetyltransferase, no gene assigned. PMID 3086094.
- L-Allo-threonine ⇌ Acetaldehyde + Glycine in the cytoplasm. L-allo-Threonine Aldolase (EC 4.1.2.5), no gene assigned. PMID 9151955.
- L-Threonine ⇌ Acetaldehyde + Glycine in the cytoplasm. Threonine aldolase (EC 4.1.2.5), no gene assigned. PMID 9151955.
- 2-Hydroxybutane-1,2,4-tricarboxylate ⇌ But-1-ene-1,2,4-tricarboxylate + H2O in the mitochondrion. 2-methylcitrate dehydratase, mitochondrial (EC 4.2.1.36), no gene assigned. PMID 5908136.
- But-1-ene-1,2,4-tricarboxylate + H2O ⇌ Homoisocitrate in the mitochondrion. homoacontinate hydratase, mitochondrial (EC 4.2.1.36), no gene assigned. PMID 2507177.
- Homoisocitrate + Nicotinamide adenine dinucleotide ⇌ H+ + Nicotinamide adenine dinucleotide - reduced + Oxaloglutarate in the mitochondrion. homoisocitrate dehydrogenase (EC 1.1.1.87), no gene assigned. PMID 10714900.
- H+ + Oxaloglutarate ⇌ 2-Oxoadipate + CO2 in the mitochondrion. non-enzymatic reaction, no gene assigned.
- L-Threonine ⇌ 2-Oxobutanoate + Ammonium in the mitochondrion. L-threonine deaminase, mitochondrial (EC 4.3.1.19), no gene assigned. PMID 3289762.
- 2-Oxobutanoate + Coenzyme A + Nicotinamide adenine dinucleotide ⇌ CO2 + Nicotinamide adenine dinucleotide - reduced + Propanoyl-CoA in the mitochondrion. 2-Oxobutanoate dehydrogenase, no gene assigned. PMID 8136709.
- H2O + O-Phospho-L-homoserine ⇌ Phosphate + L-Threonine in the cytoplasm. threonine synthase (EC 4.2.3.1), no gene assigned. PMID 8082795.
- L-Threonine ⇌ 2-Oxobutanoate + Ammonium in the cytoplasm. L-threonine deaminase (EC 4.3.1.17), no gene assigned. PMID 1628804.